MNXR184647: reaction in the MetaNetX namespace

Reaction: D-glucose (MNXM1364061) + glycerol (MNXM89612) = 2-O-(alpha-D-glucopyranosyl)glycerol (MNXM146345) + H2O (WATER)
Mass and charge balanced.
EC numbers: 3.2.1.M9

The same reaction in each source database:
- MetaCyc RXN-18769: 2-O-(alpha-D-glucopyranosyl)glycerol + H2O => D-glucopyranose + glycerol
- ModelSEED rxn42503: H2O + 2-(alpha-D-glucopyranosyl)glycerol = D-Glucose + Glycerol
